CLEC4F (Homo sapiens): relations recorded in Comparative Toxicogenomics Database

CLEC4F is affected by benzo[a]pyrene [PMID 27901495]; benzo[e]pyrene [PMID 30157460]; methapyrilene [PMID 30157460]; nickel atom [PMID 25583101]; theophylline [PMID 18951874].